Organism: Bos taurus
Type: enzyme
General function: Involved in ATP binding

Associated metabolites
ADP; Phosphate

Protein: Tyrosine-protein kinase (gene JAK1, UniProt A3KMY9, BMDBP00211)